Lipopolysaccharide Biosynthesis / Recycling in Shigella sonnei Ss046
Subsystem of iSSON_1240, a genome-scale metabolic model of Shigella sonnei Ss046. It holds 56 reactions and 43 genes.

- ATP [cytosol] + Core oligosaccharide lipid A [cytosol] + H2O [cytosol] → ADP [cytosol] + Core oligosaccharide lipid A [periplasm] + H+ [cytosol] + Phosphate [cytosol]. Core oligosaccharide lipid A transport via ABC system (periplasm), encoded by msbA.
- Core oligosaccharide lipid A + Undecaprenyl diphosphate → Core oligosaccharide lipid A diphosphate + Undecaprenyl phosphate in the periplasm. Lipid A core kinase (periplasm), encoded by SSON_2230.
- ATP [cytosol] + Core oligosaccharide lipid A diphosphate [periplasm] + H2O [cytosol] → ADP [cytosol] + Core oligosaccharide lipid A diphosphate [extracellular space] + H+ [cytosol] + Phosphate [cytosol]. Core oligosaccharide lipid A diphosphate transport via ABC system (periplasm to extracellular), encoded by yhbN and yhbG and yrbK and yjgP and yjgQ.
- Undecaprenyl phosphate [periplasm] → Undecaprenyl phosphate [cytosol]. Undecaprenyl phosphate transport (cytoplasm to periplasm), no gene assigned.
- Undecaprenyl phosphate + Uridine 5''-diphospho-{beta}-4-deoxy-4-formamido-L-arabinose → Undecaprenyl phosphate-4-amino-4-formyl-L-arabinose + UDP in the cytosol. Undecaprenyl phosphate-L-Ara4FN transferase, encoded by SSON_2315.
- H2O + Undecaprenyl phosphate-4-amino-4-formyl-L-arabinose → Formate + Undecaprenyl phosphate-4-amino-4-deoxy-L-arabinose in the cytosol. Undecaprenyl phosphate-L-Ara4FN formylase, encoded by SSON_2317.
- Undecaprenyl phosphate-4-amino-4-deoxy-L-arabinose [cytosol] → Undecaprenyl phosphate-4-amino-4-deoxy-L-arabinose [periplasm]. Transport (cytoplasm to periplasm), encoded by arnE and SSON_2319.
- Core oligosaccharide lipid A + Undecaprenyl phosphate-4-amino-4-deoxy-L-arabinose → 4-Amino-4-deoxy-L-arabinose modified core oligosaccharide lipid A + Undecaprenyl phosphate in the periplasm. 4-amino-4-deoxy-L-arabinotransferase (LPS lipid A modification, periplasmic face of membrane)), encoded by SSON_2318.
- 4-Amino-4-deoxy-L-arabinose modified core oligosaccharide lipid A [periplasm] + ATP [cytosol] + H2O [cytosol] → 4-Amino-4-deoxy-L-arabinose modified core oligosaccharide lipid A [extracellular space] + ADP [cytosol] + H+ [cytosol] + Phosphate [cytosol]. Arabinose modified core oligosaccharide lipid A transport via ABC system (periplasm to extracellular), encoded by yhbN and yhbG and yrbK and yjgP and yjgQ.
- ATP [cytosol] + Core oligosaccharide lipid A [periplasm] + H2O [cytosol] → ADP [cytosol] + Core oligosaccharide lipid A [extracellular space] + H+ [cytosol] + Phosphate [cytosol]. Core oligosaccharide lipid A transport via ABC system (periplasm to extracellular), encoded by yhbN and yhbG and yrbK and yjgP and yjgQ.
- Core oligosaccharide lipid A + H+ + Hexadecanoate (n-C16:0) → H2O + Hepta-acylated core oligosaccharide lipid A (E. coli) in the extracellular space. Core oligosaccharide lipid A:hexadecanoate transferase (n-C16:0) (extracellular membrane), encoded by crcA.
- ATP [cytosol] + (enterobacterial common antigen)x4 core oligosaccharide lipid A [periplasm] + H2O [cytosol] → ADP [cytosol] + (enterobacterial common antigen)x4 core oligosaccharide lipid A [extracellular space] + H+ [cytosol] + Phosphate [cytosol]. Enterobacterial common antigen (x4) core oligosaccharide lipid A transport via ABC system (periplasm to extracellular), encoded by yhbN and yhbG and yrbK and yjgP and yjgQ.
- Undecaprenyl-diphospho N-acetylglucosamine-N-acetylmannosaminuronate-N-acetamido-4,6-dideoxy-D-galactose [cytosol] → Undecaprenyl-diphospho N-acetylglucosamine-N-acetylmannosaminuronate-N-acetamido-4,6-dideoxy-D-galactose [periplasm]. Enterobacterial common antigen transferase (flippase, cytoplasm to periplasm), encoded by wzxE.
- 2 Undecaprenyl-diphospho N-acetylglucosamine-N-acetylmannosaminuronate-N-acetamido-4,6-dideoxy-D-galactose → (enterobacterial common antigen)x2 undecaprenyl-diphosphate + H+ + Undecaprenyl diphosphate in the periplasm. Enterobacterial common antigen polymerase (periplasm), encoded by wecF and wzzE.
- (enterobacterial common antigen)x2 undecaprenyl-diphosphate + Undecaprenyl-diphospho N-acetylglucosamine-N-acetylmannosaminuronate-N-acetamido-4,6-dideoxy-D-galactose → (enterobacterial common antigen)x3 undecaprenyl-diphosphate + H+ + Undecaprenyl diphosphate in the periplasm. Enterobacterial common antigen polymerase (periplasm), encoded by wecF and wzzE.
- (enterobacterial common antigen)x3 undecaprenyl-diphosphate + Undecaprenyl-diphospho N-acetylglucosamine-N-acetylmannosaminuronate-N-acetamido-4,6-dideoxy-D-galactose → (enterobacterial common antigen)x4 undecaprenyl-diphosphate + H+ + Undecaprenyl diphosphate in the periplasm. Enterobacterial common antigen polymerase (periplasm), encoded by wecF and wzzE.
- Inner core oligosaccharide lipid A (E coli) + UDPglucose → Glucosyl-inner core oligosaccharide lipid A + H+ + UDP in the cytosol. Glucosyltransferase I (LPS core synthesis), encoded by waaG.
- ATP [cytosol] + H2O [cytosol] + KDO(2)-lipid IV(A) [periplasm] → ADP [cytosol] + H+ [cytosol] + KDO(2)-lipid IV(A) [extracellular space] + Phosphate [cytosol]. KDO(2)-lipid IV A transport via ABC system (periplasm to extracellular), encoded by yhbN and yhbG and yrbK and yjgP and yjgQ.
- D-Arabinose 5-phosphate + H2O + Phosphoenolpyruvate → 3-Deoxy-D-manno-octulosonate 8-phosphate + Phosphate in the cytosol. 3-deoxy -D-manno-octulosonic -acid 8-phosphate synthase (EC 2.5.1.55), encoded by kdsA.
- H2O + 3-Deoxy-D-manno-octulosonate 8-phosphate → 3-Deoxy-D-manno-2-octulosonate + Phosphate in the cytosol. 3-deoxy-manno-octulosonate-8-phosphatase (EC 3.1.3.45), encoded by yrbI.
- CTP + 3-Deoxy-D-manno-2-octulosonate → CMP-3-deoxy-D-manno-octulosonate + Diphosphate in the cytosol. 3-deoxy-manno-octulosonate cytidylyltransferase (EC 2.7.7.38), encoded by kdsB.
- CMP-3-deoxy-D-manno-octulosonate + 2,3,2'3'-Tetrakis(beta-hydroxymyristoyl)-D-glucosaminyl-1,6-beta-D-glucosamine 1,4'-bisphosphate → CMP + H+ + KDO-lipid IV(A) in the cytosol. 3-deoxy-D-manno-octulosonic acid transferase (EC 2.4.99.12), encoded by kdtA.
- CMP-3-deoxy-D-manno-octulosonate + KDO-lipid IV(A) → CMP + H+ + KDO(2)-lipid IV(A) in the cytosol. 3-deoxy-D-manno-octulosonic acid transferase (EC 2.4.99.13), encoded by kdtA.
- Dodecanoyl-ACP (n-C12:0ACP) + KDO(2)-lipid IV(A) → Acyl carrier protein + KDO(2)-lipid IV(A) with laurate in the cytosol. Endotoxin Synthesis (lauroyl transferase) (EC 2.3.1.241), encoded by htrB.
- (R)-3-Hydroxytetradecanoyl-[acyl-carrier protein] + UDP-N-acetyl-D-glucosamine ⇌ Acyl carrier protein + UDP-3-O-(3-hydroxytetradecanoyl)-N-acetylglucosamine in the cytosol. UDP-N-acetylglucosamine acyltransferase (EC 2.3.1.129), encoded by acpP and lpxA.
- H2O + UDP-3-O-(3-hydroxytetradecanoyl)-N-acetylglucosamine → Acetate + UDP-3-O-(3-hydroxytetradecanoyl)-D-glucosamine in the cytosol. UDP-3-O-acetylglucosamine deacetylase (EC 3.5.1.108), encoded by lpxC.
- (R)-3-Hydroxytetradecanoyl-[acyl-carrier protein] + UDP-3-O-(3-hydroxytetradecanoyl)-D-glucosamine → Acyl carrier protein + H+ + UDP-2,3-bis(3-hydroxytetradecanoyl)glucosamine in the cytosol. UDP-3-O-(3-hydroxymyristoyl)glucosamine acyltransferase (EC 2.3.1.191), encoded by lpxD.
- 2,3-Bis(3-hydroxytetradecanoyl)-beta-D-glucosaminyl 1-phosphate + UDP-2,3-bis(3-hydroxytetradecanoyl)glucosamine → H+ + Lipid A Disaccharide + UDP in the cytosol. Lipid A disaccaride synthase (EC 2.4.1.182), encoded by lpxB.
- ATP + Lipid A Disaccharide → ADP + H+ + 2,3,2'3'-Tetrakis(beta-hydroxymyristoyl)-D-glucosaminyl-1,6-beta-D-glucosamine 1,4'-bisphosphate in the cytosol. Tetraacyldisaccharide 4'kinase (EC 2.7.1.130), encoded by ycaH.
- H2O + UDP-2,3-bis(3-hydroxytetradecanoyl)glucosamine → 2 H+ + 2,3-Bis(3-hydroxytetradecanoyl)-beta-D-glucosaminyl 1-phosphate + UMP in the cytosol. UDP-sugar hydrolase (EC 3.6.1.54), encoded by ybbF.
- KDO(2)-lipid IV(A) with laurate + Myristoyl-ACP (n-C14:0ACP) → Acyl carrier protein + KDO(2)-lipid (A) in the cytosol. Endotoxin Synthesis (myristoyl transferase) (EC 2.3.1.243), encoded by msbB.
- ADP-L-glycero-D-manno-heptose + KDO(2)-lipid (A) → ADP + H+ + Heptosyl-kdo2-lipidA in the cytosol. Heptosyltransferase I (LPS core synthesis) (EC 2.4), encoded by rfaC.
- ADP-L-glycero-D-manno-heptose + Heptosyl-kdo2-lipidA → ADP + H+ + Heptosyl-heptosyl-kdo2-lipidA in the cytosol. Heptosyltransferase II (LPS core synthesis) (EC 2), encoded by rfaF.
- ATP + Heptosyl-heptosyl-kdo2-lipidA → ADP + H+ + Phospho-heptosyl-heptosyl-kdo2-lipidA in the cytosol. LPS heptose kinase I (LPS core synthesis), encoded by waaP.
- ADP-L-glycero-D-manno-heptose + Phospho-heptosyl-heptosyl-kdo2-lipidA → ADP + H+ + Heptosyl-phospho-heptosyl-heptosyl-kdo2-lipidA in the cytosol. Heptosyltransferase III (LPS core synthesis), encoded by waaQ.
- ATP [cytosol] + H2O [cytosol] + KDO(2)-lipid (A) [cytosol] → ADP [cytosol] + H+ [cytosol] + KDO(2)-lipid (A) [periplasm] + Phosphate [cytosol]. Lipid A transport via ABC system (periplasm), encoded by msbA.
- ATP [cytosol] + H2O [cytosol] + KDO(2)-lipid (A) [periplasm] → ADP [cytosol] + H+ [cytosol] + KDO(2)-lipid (A) [extracellular space] + Phosphate [cytosol]. Lipid A transport via ABC system (periplasm to extracellular), encoded by yhbN and yhbG and yrbK and yjgP and yjgQ.
- H+ + Hexadecanoate (n-C16:0) + KDO(2)-lipid (A) → H2O + Hepta-acylated KDO(2)-lipid (A) in the extracellular space. Lipid A:hexadecanoate transferase (n-C16:0) (extracellular membrane), encoded by crcA.
- KDO(2)-lipid (A) + Phosphatidylethanolamine (dihexadec-9enoyl, n-C16:1) → 1,2-Diacyl-sn-glycerol (dihexadec-9-enoyl, n-C16:1) + Phosphoethanolamine KDO(2)-lipid (A) in the periplasm. Phosphoethanolamine transferase (c-C16:1), encoded by yhjW.
- ATP [cytosol] + Phosphoethanolamine KDO(2)-lipid (A) [periplasm] + H2O [cytosol] → ADP [cytosol] + Phosphoethanolamine KDO(2)-lipid (A) [extracellular space] + H+ [cytosol] + Phosphate [cytosol]. Phosphoethanolamine lipid A transport via ABC system (periplasm to extracellular), encoded by yhbN and yhbG and yrbK and yjgP and yjgQ.
- KDO(2)-lipid (A) + Phosphatidylethanolamine (dioctadec-11-enoyl, n-C18:1) → 1,2-Diacyl-sn-glycerol (dioctadec-11-enoyl, n-C18:1) + Phosphoethanolamine KDO(2)-lipid (A) in the periplasm. Phosphoethanolamine transferase (c-C16:1), encoded by yhjW.
- Cis-hexadec-9-enoyl-[acyl-carrier protein] (n-C16:1) + KDO(2)-lipid IV(A) → Acyl carrier protein + KDO(2)-lipid IV(A) with palmitoleoyl in the cytosol. Endotoxin Synthesis (palmitoleoyl ACP), encoded by ddg.
- KDO(2)-lipid IV(A) with palmitoleoyl + Myristoyl-ACP (n-C14:0ACP) → Acyl carrier protein + Cold adapted KDO(2)-lipid (A) in the cytosol. Endotoxin Synthesis (myristoyl transferase), encoded by msbB.
- ATP [cytosol] + H2O [cytosol] + Cold adapted KDO(2)-lipid (A) [cytosol] → ADP [cytosol] + H+ [cytosol] + Cold adapted KDO(2)-lipid (A) [periplasm] + Phosphate [cytosol]. Lipid (cold) A transport via ABC system (periplasm), encoded by msbA.
- ATP [cytosol] + H2O [cytosol] + Cold adapted KDO(2)-lipid (A) [periplasm] → ADP [cytosol] + H+ [cytosol] + Cold adapted KDO(2)-lipid (A) [extracellular space] + Phosphate [cytosol]. Cold lipid A transport via ABC system (periplasm to extracellular), encoded by yhbN and yhbG and yrbK and yjgP and yjgQ.
- ATP [cytosol] + H2O [cytosol] + (O16 antigen)x4 core oligosaccharide lipid A [periplasm] → ADP [cytosol] + H+ [cytosol] + (O16 antigen)x4 core oligosaccharide lipid A [extracellular space] + Phosphate [cytosol]. O16 antigen (x4) core oligosaccharide lipid A transport via ABC system (periplasm to extracellular), encoded by yhbN and yhbG and yrbK and yjgP and yjgQ.
- Acetyl-CoA + Rhamanosyl-N-acetylglucosamyl-undecaprenyl diphosphate → O-acetyl-rhamanosyl-N-acetylglucosamyl-undecaprenyl diphosphate + CoA in the cytosol. Rhamanosyl-N-acetylglucosamyl-undecaprenyl diphosphate O-acetyltransferase (LPS O16 antigen biosynthesis), encoded by wbbJ.
- Galactofuranosyl-glucosyl-O-acetyl-rhamanosyl-N-acetylglucosamyl-undecaprenyl diphosphate + UDPglucose → H+ + O16 antigen undecaprenyl diphosphate + UDP in the cytosol. Glucosyltransferase II (LPS O16 antigen biosynthesis), no gene assigned.
- Sedoheptulose 7-phosphate → D-Glycero-D-manno-heptose 7-phosphate in the cytosol. Sedoheptulose 7-phosphate isomerase (EC 5.3.1.28), encoded by gmhA.
- ATP + D-Glycero-D-manno-heptose 7-phosphate → ADP + D-Glycero-D-manno-heptose 1,7-bisphosphate + H+ in the cytosol. D-glycero-D-manno-heptose 7-phosphate kinase, encoded by SSON_3189.
- D-Glycero-D-manno-heptose 1,7-bisphosphate + H2O → D-Glycero-D-manno-heptose 1-phosphate + Phosphate in the cytosol. D-glycero-D-manno-heptose 1,7-bisphosphate phosphatase, encoded by yaeD.
- ATP + D-Glycero-D-manno-heptose 1-phosphate + H+ → ADP-D-glycero-D-manno-heptose + Diphosphate in the cytosol. D-glycero-D-manno-hepose 1-phosphate adenyltransferase (EC 2.7.7.70), encoded by SSON_3189.
- ADP-D-glycero-D-manno-heptose → ADP-L-glycero-D-manno-heptose in the cytosol. ADP-D-glycero-D-manno-heptose epimerase (EC 5.1.3.20), encoded by waaD.
- NAD+ + UDP-D-glucuronate → CO2 + NADH + UDP-4-keto-pyranose in the cytosol. UDP-glucuronate C-4'' decarboxylase (EC 1.1.1.305), encoded by SSON_2316.
- L-Glutamate + UDP-4-keto-pyranose ⇌ 2-Oxoglutarate + Uridine 5''-diphospho-{beta}-4-deoxy-4-amino-L-arabinose in the cytosol. UDP-4''-ketopentose:UDP-4-amino-4-deoxy-L-arabinose aminotransferase (EC 2.6.1.87), encoded by SSON_2314.
- 10-Formyltetrahydrofolate + Uridine 5''-diphospho-{beta}-4-deoxy-4-amino-L-arabinose → H+ + 5,6,7,8-Tetrahydrofolate + Uridine 5''-diphospho-{beta}-4-deoxy-4-formamido-L-arabinose in the cytosol. UDP-L-Ara4N formyltransferase (EC 2.1.2.13), encoded by SSON_2316.

Genes: yhbN, yhbG, yrbK, yjgP, yjgQ, waaD, SSON_2230, msbA, wecF, wzzE, wzxE, htrB, msbB, ddg, waaG, SSON_3189, yaeD, waaP, rfaC, rfaF, waaQ, kdsB, yrbI, kdsA, lpxB, SSON_2318, crcA, kdtA, wbbJ, yhjW, gmhA, lpxD, acpP, lpxA, SSON_2316, SSON_2314, lpxC, arnE, SSON_2319, SSON_2317, SSON_2315, ybbF, ycaH